Novel perspective in pancreatic cancer therapy: Targeting ferroptosis pathway
Novel perspective in pancreatic cancer therapy: Targeting ferroptosis pathway. Yang Yang, et al. World J Gastrointest Oncol. 2021 Nov 15;13(11):1668-1679. PMC8603450, F1

Metabolic mechanisms of ferroptosis in pancreatic ductal adenocarcinoma. A: Lipid metabolism; B: Iron metabolism[]; C: Autophagy[-]; D: Amino acid metabolism[-]. ACSL4: Long-chain acyl-CoA synthetase 4; ALOXs: Arachidonate lipoxygenases; ATG5: Autophagy-related 5; ATG7: Autophagy-related 7; CoQ10: Coenzyme Q10; CoQ10H2: Ubiquinol-10; DIAPH3: Diaphanous homolog 3; FSP1: Ferroptosis suppressor protein 1; GPX4: Glutathione peroxidase 4; GSH/GSSG: Glutathione; KEAP1: Kelch-like ECH-associated protein 1; LPCAT3: Lysophosphatidylcholine acyltransferase 3; LTF: Lactotransferrin; NAD(P)H: Nicotinamide adenine dinucleotide phosphate; NCOA4: Nuclear receptor coactivator 4; NEDD4L: Neural precursor cell-expressed developmentally downregulated 4-like; NRF2: Nuclear factor erythroid 2-related factor 2; P62/SQSTM1: Sequestosome 1; PIR: Pirin; PUFA: Polyunsaturated fatty acids; ROS: Reactive oxygen species; SLC3A2: Solute carrier family 3 member 2; SLC7A11: Solute carrier family 7 member 11; STEAP3: Six-transmembrane epithelial antigen of prostate 3; TF: Transferrin; TrxR1: Thioredoxin reductase 1.

Candidate Homo sapiens genes, from OCR of the figure and alias matching: SLC7A11, SLC3A2, LCN2, LTF, ACSL4, STEAP3, LPCAT3, TF, NEDD4L, KEAP1, PIR, ATG7, ATG5, NCOA4, GPX4, BCAT2
